GTF3C2: pathway-derived functional interactions
Reactome functional interaction network. Organism: Homo sapiens.

GTF3C2 is acted on by [expression control] NFIC.
GTF3C2 is functionally linked, without direction, to [same complex, shared input] BDP1, BRF1, CRCP, GTF3A, POLR1C, POLR1D, POLR2E, POLR2F, POLR2H, POLR2K, POLR2L, POLR3A, POLR3B, POLR3C, POLR3D, POLR3E, POLR3F, POLR3G, POLR3GL, POLR3H, POLR3K, TBP.
GTF3C2 is functionally linked, without direction, to [same complex] GTF3C1, GTF3C3, GTF3C4, GTF3C5, GTF3C6.